fructose-2,6-bisphosphatase (FBP26, UniProt P32604)

Organism: Saccharomyces cerevisiae S288C
EC: 3.1.3.46

Reactions catalysed
D-Fructose 2,6-bisphosphate + Water => Phosphate + β-D-fructofuranose 6-phosphate

Function
This is predominantly if not solely a fructose-2,6-bisphosphatase.